GCKR (glucokinase (hexokinase 4) regulator)
Signalling relations curated in SPIKE. Organism: Homo sapiens.

- Interacts with: GCK (Y2H) [PMID 11473043, 17145710]